A biochemical reaction

[Equation]
Protoaphin aglucone <=> Xanthoaphin + H2O

[Compounds]
- H2O (C00001, H2O)
- Xanthoaphin (C01863, C30H26O10)
- Protoaphin aglucone (C02879, C30H28O11)

[Substrate-product pairs]
- Xanthoaphin / Protoaphin aglucone (RC02134)

The reaction described above: protoaphin-aglucone hydro-lyase (cyclizing)
KEGG reaction R03742

[Enzymes]
- protoaphin-aglucone dehydratase (cyclizing) (EC 4.2.1.73)

[Comment]
- multi-step reaction

[Cross-references]
- RHEA: 23879
